Environmental Pollutants
Pusa sibirica, Comparative Toxicogenomics Database, MeSH D004785

Environmental Pollutants results in increased activity of protein:
- NR1I3 (PMID 19746742)
